# 17beta-Hydroxysteroid
KEGG compound C03051

Properties
- Formula: C19H32O2
- Exact mass: 292.2402
- Mol weight: 292.46

Comment
- Generic compound in reaction hierarchy

Cross-references
- PubChem: 5954
- PDB-CCD: AOM[PDBj]
- NIKKAJI: J2.740.496K
